Text mining of the figure suggests these Drosophila melanogaster genes: Sirt1, p53, da, Ne, tau, ab, sps
Text mining of the figure suggests these Homo sapiens genes: TGFB1, BAX, SIRT1, ALDH2
Text mining of the figure suggests these Mus musculus genes: Tgfb1, Bax, Sirt1, Aldh2, da, epi, sps

Caption: The main regulatory mechanism of aldehyde dehydrogenase 2 (ALDH2) in certain OS-related physiological and pathological processes. ALDH2 activation inhibits the transformation of human cardiac fibroblasts (HCFs) into myofibroblasts via the transforming growth factor-β1 (TGF-β)/Drosophila mothers against decapentaplegic protein (Smad) signaling pathway to inhibit fibrosis; ALDH2 inhibits mitogen-activated protein kinase (MAPK) signaling pathways and upregulates the B-cell lymphoma-2 (Bcl-2)/Bcl-2–associated X protein (Bax) ratio to reduce the cysteinyl aspartate–specific proteinase 3 (caspase-3) level and inhibit apoptosis; ALDH2 can also inactivate inhibit 4-hydroxy-2-nonenal (4-HNE) accumulation and regulate sirtuin 1 (SIRT1)/p53-dependent aging; ALDH2 can eliminate the toxic metabolites of neurotransmitters (dopamine [DA], epinephrine [EPI], and norepinephrine [NE]) and can inhibit α-Synuclein (α-Syn) abnormal aggregation as well as Lewy bodies (LBs) formation, and reduce neurofibrillary tangles (NFTs) formed by hyperphosphorylated microtubule-associated protein tau, so as to protect neurons from the damage caused by 4-HNE and reactive oxygen species (ROS). (+) and (−) mainly reflect upregulation/activation or downregulation/inhibition, respectively, related to ALDH2 function. Red = plays a key role in the realization of corresponding physiological/pathological processes.
Paper: Aldehyde Dehydrogenase 2 as a Therapeutic Target in Oxidative Stress-Related Diseases: Post-Translational Modifications Deserve More Attention. Jie Gao, et al. Int J Mol Sci. 2022 Mar;23(5):2682. PMC8910853, F3
Pathway figure: Aldehyde Dehydrogenase 2 as a Therapeutic Target in Oxidative Stress-Related Diseases: Post-Translational Modifications Deserve More Attention
